MNXR162323: Transport of Pregnenolone Sulfate, Extracellular

Reaction: H(+) [side 1] + ADP [side 1] + pregnenolone sulfate [side 2] + phosphate [side 1] = ATP [side 1] + pregnenolone sulfate [side 1] + H2O [side 1]
Mass and charge balanced. Transport between compartments.
Compounds:
- H(+) (MNXM1; mnx:PROTON), H, charge 1, SMILES [H+]
- ADP (MNXM40333; chebi:456216), C10H12N5O10P2, charge -3, SMILES NC1=NC=NC2=C1N=CN2[C@@H]1O[C@H](COP(=O)([O-])OP(=O)([O-])[O-])[C@@H](O)[C@H]1O
- pregnenolone sulfate (MNXM732771; chebi:133000), C21H31O5S, charge -1, SMILES CC(=O)[C@H]1CC[C@H]2[C@@H]3CC=C4C[C@@H](OS(=O)(=O)[O-])CC[C@]4(C)[C@H]3CC[C@]12C
- phosphate (MNXM9; chebi:43474), HO4P, charge -2, SMILES [H]OP(=O)([O-])[O-]
- ATP (MNXM3; chebi:30616), C10H12N5O13P3, charge -4, SMILES NC1=NC=NC2=C1N=CN2[C@@H]1O[C@H](COP(=O)([O-])OP(=O)([O-])OP(=O)([O-])[O-])[C@@H](O)[C@H]1O
- H2O (WATER; mnx:WATER), H2O, charge 0, SMILES [H]O[H]

The same reaction in each source database:
- BiGG PRGNLONESte (Transport of Pregnenolone Sulfate, Extracellular): ADP C10H12N5O10P2 [cytosol] + H+ [cytosol] + Phosphate [cytosol] + Pregnenolone sulfate [extracellular] = ATP C10H12N5O13P3 [cytosol] + H2O H2O [cytosol] + Pregnenolone sulfate [cytosol]
- VMH PRGNLONESte: Water [cytosol] + ATP [cytosol] + pregnenolone sulfate [cytosol] => h [cytosol] + ADP [cytosol] + hydrogenphosphate [cytosol] + pregnenolone sulfate [extracellular]
